Tsnax (MGI:MGI:1855672)
GO-CAM causal activity model. Organism: Mus musculus.

Annotated activities:
- Tsnax has protein binding; input Tsn [physical interaction: PMID 12036294]
- Tsnax has protein binding; input Akap9 [physical interaction: PMID 12036294]
- Tsnax has protein binding; input Rabl2; occurs in testis [physical interaction: PMID 23055941]
- Tsnax has protein binding; input Golga3 [physical interaction: PMID 12036294]
- Tsnax has protein binding; input Sun1 [physical interaction: PMID 12036294]
- Tsnax has protein binding; input Tsnaxip1 [physical interaction: PMID 12036294]
Other statements:
- Tsnax (located in cytoplasm) [direct assay: PMID 11278549]